RHEA:59764: L-lysyl-/S-(2E,6E,10E)-geranylgeranyl-L-cysteinyl-[protein] + octadecanoyl-CoA = N(6)-octadecanoyl-L-lysyl-/S-(2E,6E,10E)-geranylgeranyl-L-cysteinyl-[protein] + CoA + H(+)

Left side:
- L-lysyl-/S-(2E,6E,10E)-geranylgeranyl-L-cysteinyl-[protein]: GENERIC:17936; reactive part L-lysine residue (CHEBI:29969); reactive part S-geranylgeranyl-L-cysteine residue (CHEBI:86021)
- octadecanoyl-CoA [stearoyl-CoA(4−)]: CHEBI:57394; formula C39H66N7O17P3S, charge -4; SMILES CCCCCCCCCCCCCCCCCC(=O)SCCNC(=O)CCNC(=O)[C@H](O)C(C)(C)COP(=O)([O-])OP(=O)([O-])OC[C@H]1O[C@@H](n2cnc3c(N)ncnc32)[C@H](O)[C@@H]1OP(=O)([O-])[O-]
Right side:
- N(6)-octadecanoyl-L-lysyl-/S-(2E,6E,10E)-geranylgeranyl-L-cysteinyl-[protein]: GENERIC:17935; reactive part S-geranylgeranyl-L-cysteine residue (CHEBI:86021); reactive part N(6)-octadecanoyl-L-lysine residue (CHEBI:143206)
- CoA [coenzyme A(4−)]: CHEBI:57287; formula C21H32N7O16P3S, charge -4; SMILES CC(C)(COP(=O)([O-])OP(=O)([O-])OC[C@H]1O[C@@H](n2cnc3c(N)ncnc32)[C@H](O)[C@@H]1OP(=O)([O-])[O-])[C@@H](O)C(=O)NCCC(=O)NCCS
- H(+) [hydron]: CHEBI:15378; formula H, charge 1; SMILES [H+]
Reaction SMILES (left to right): *N[C@@H](CCCC[NH3+])C(*)=O.*N[C@@H](CSC/C=C(\C)CC/C=C(\C)CC/C=C(\C)CCC=C(C)C)C(*)=O.CCCCCCCCCCCCCCCCCC(=O)SCCNC(=O)CCNC(=O)[C@H](O)C(C)(C)COP(=O)([O-])OP(=O)([O-])OC[C@H]1O[C@@H](N2C=NC3=C2N=CN=C3N)[C@H](O)[C@@H]1OP(=O)([O-])[O-]>>*N[C@@H](CSC/C=C(\C)CC/C=C(\C)CC/C=C(\C)CCC=C(C)C)C(*)=O.*N[C@@H](CCCCNC(=O)CCCCCCCCCCCCCCCCC)C(*)=O.CC(C)(COP(=O)([O-])OP(=O)([O-])OC[C@H]1O[C@@H](N2C=NC3=C2N=CN=C3N)[C@H](O)[C@@H]1OP(=O)([O-])[O-])[C@@H](O)C(=O)NCCC(=O)NCCS.[H+]
Status: approved, chemically balanced.
Gene Ontology function: GO:0140186 protein N-acyltransferase activity
Comment: The substrate has to be geranylgeranylated for the acylation reaction to take place.
Specific form of: an acyl-CoA + L-lysyl-[protein] = N(6)-acyl-L-lysyl-[protein] + CoA + H(+) (RHEA:53916)

Enzymes curated in Swiss-Prot (1 proteins, 1 organisms):
- Shigella flexneri: icsB, N-epsilon-fatty acyltransferase IcsB (P33546; physiological direction left-to-right; experimental; PMID:30061757)

Literature: PMID:30061757
